Insulin signal transduction and metabolic responses in peripheral tissues and their control by mirNas
MicroRNA-mediated regulation of glucose and lipid metabolism. Pamela Agbu, et al. Nat Rev Mol Cell Biol. ;22(6):425-438. PMC8853826, F2

Cells bind circulating insulin via the insulin receptor, which activates insulin receptor substrate (IRS). This in turn recruits association of the regulatory p85 and catalytic p110α subunits of phosphoinositide 3-kinase (PI3K), which becomes activated. Activated PI3K catalyses the addition of phosphate groups to the 3′-OH position in the inositol ring of phosphoinositides to generate phosphatidylinositol 3,4,5-trisphosphate (PIP3). Phosphatase and tensin homologue (PTEN) converts PIP3 to hypophosphorylated isoforms. Binding of PIP3 to AKT stimulates its kinase activity, and two of its targets are glycogen synthase kinase 3 (GSK3) and the transcription factor FOXO1, both of which are repressed by phosphorylation. Phosphorylated GSK3 is blocked from inactivating glycogen synthase, resulting in synthesis of glycogen. Phosphorylated FOXO1 is blocked from transcribing genes encoding enzymes in the gluconeogenic pathway, resulting in dampening of gluconeogenesis. AKT additionally promotes glucose uptake by increasing the levels of glucose transporters at the cell membrane. Shown are the various microRNAs (miRNAs) that regulate insulin signal transduction in cells and miRNAs that regulate glycogenesis and gluconeogenesis. HNF1B, hepatocyte nuclear factor 1β; ORP8, oxysterol-binding protein-related protein 8.

Possible Homo sapiens genes, matched automatically to the figure's text: SOCS1, SOCS2, HNF1B, MIR802, FOXO1, MIR4511
Possible Mus musculus genes, matched automatically to the figure's text: Socs1, Socs2, Hnf1b, Foxo1
